6-Aminopenicillanate (cpd01896) in ModelSEED biochemistry

formula C8H11N2O3S, charge -1, mass 215.0; SMILES CC1(C)S[C@@H]2[C@H](N)C(=O)N2[C@H]1C(=O)[O-]; InChIKey NGHVIOIJCVXTGV-ALEPSDHESA-M

Synonyms: (2S,5R,6R)-6-azaniumyl-3,3-dimethyl-7-oxo-4-thia-1-azabicyclo[3.2.0]heptane-2-carboxylate; 6-APA; 6-Aminopenicillanic acid; 6-azaniumyl-2,2-dimethylpenam-3alpha-carboxylate

KEGG C02954; MetaCyc 6-AMINOPENICILLANATE; ChEBI 57869; BiGG 6apa

Formed in:
- H2O + Penam <=> Carboxylic acid + 6-Aminopenicillanate (rxn06112, EC 3.5.1.11)
- H2O + H+ + Penam <=> Formate + 6-Aminopenicillanate (rxn10063, EC 3.5.1.11)
- H2O [inside] + ATP [inside] + 6-Aminopenicillanate [inside] => ADP [inside] + Phosphate [inside] + H+ [inside] + 6-Aminopenicillanate [outside] (rxn18698, EC 3.6.3.44)
- H2O + PENICILLIN <=> 6-Aminopenicillanate + Carboxylates (rxn20507, EC 3.5.1.11)
- H2O + Penicillin G <=> H+ + 6-Aminopenicillanate + Phenylacetic acid (rxn39443)
- H2O + Isopenicillin N <=> H+ + L-2-Aminoadipate + 6-Aminopenicillanate (rxn47314)
- H2O + Penam <=> 6-Aminopenicillanate + a carboxylate (rxn49218)
Consumed in:
- PACT + 6-Aminopenicillanate => H2O + Penicillin G (rxn02871, EC 3.5.1.11)
- Phenylacetyl-CoA + 6-Aminopenicillanate <=> CoA + Penicillin G (rxn47608)